Relations of Homo sapiens MAPK9 in INOH, through Pathway Commons
The pairs below are inferred automatically from reactions and complexes. Any citations are for those, not for the pair itself. Where INOH names a whole class, such as kinases, every member is listed, tested or not.

MAPK9 changes the state of AKT1 [PMID 13678960, 15996891, 16303314]; AKT2 [PMID 13678960, 15996891, 16303314]; AKT3 [PMID 13678960, 15996891, 16303314].
MAPK9 controls phosphorylation of AKT1 [PMID 15996891, 16303314]; AKT2 [PMID 15996891, 16303314]; AKT3 [PMID 15996891, 16303314].